Organism: Roseobacter denitrificans (strain ATCC 33942 / OCh 114) (Erythrobacter sp. (strain OCh 114)) (Roseobacter denitrificans)

Member: Chlorophyllide reductase subunit Z, gene bchZ (RD1_0109), UniProt P26277, EC 1.3.7.15
  3-deacetyl-3-vinylbacteriochlorophyllide a + 2 oxidized [2Fe-2S]-[ferredoxin] + ADP + phosphate = chlorophyllide a + 2 reduced [2Fe-2S]-[ferredoxin] + ATP + H2O + H(+) [RHEA:37051]
  bacteriochlorophyllide a + 2 oxidized [2Fe-2S]-[ferredoxin] + ADP + phosphate = 3-acetyl-3-devinylchlorophyllide a + 2 reduced [2Fe-2S]-[ferredoxin] + ATP + H2O + H(+) [RHEA:48944]
  3-deacetyl-3-(1-hydroxyethyl)bacteriochlorophyllide a + 2 oxidized [2Fe-2S]-[ferredoxin] + ADP + phosphate = 3-devinyl-3-(1-hydroxyethyl)chlorophyllide a + 2 reduced [2Fe-2S]-[ferredoxin] + ATP + H2O + H(+) [RHEA:48948]

Pathway: bacteriochlorophyll biosynthesis (porphyrin-containing compound metabolism) in Roseobacter denitrificans (strain ATCC 33942 / OCh 114) (Erythrobacter sp. (strain OCh 114)) (Roseobacter denitrificans).
